protein fuzzy
KEGG ortholog K22861
Symbol: FUZ, CPLANE3

[Diseases]
* Neural tube defects (H02563)

[Functional classification]
* KEGG Orthology (KO) > Brite Hierarchies > Protein families: signaling and cellular processes > Cilium and associated proteins
* Cilium and associated proteins > Primary cilia and associated proteins > Ciliogenesis and planar polarity effectors (CPLANE) complex

[Genes in model organisms]
* Homo sapiens (human): FUZ
* Mus musculus (house mouse): Fuz
* Drosophila melanogaster (fruit fly): fy
* Rattus norvegicus (rat): Fuz
* Danio rerio (zebrafish): fuz

[References]
* Park TJ et al. Ciliogenesis defects in embryos lacking inturned or fuzzy function are associated with failure of planar cell polarity and Hedgehog signaling. Nat Genet 38:303-11 (2006) doi:10.1038/ng1753
